# Fluperolone acetate (USAN)
KEGG drug D04225
Also called: Methral (TN)

## Properties
Formula: C24H31FO6
Exact mass: 434.2105
Mol weight: 434.50

## Efficacy
Anti-inflammatory, Glucocorticoid receptor agonist

## Class
Anti-inflammatory
DG01955  Corticosteroid
DG02068  Glucocorticoid

## Classification
Anatomical Therapeutic Chemical (ATC) classification > D DERMATOLOGICALS > D07 CORTICOSTEROIDS, DERMATOLOGICAL PREPARATIONS > D07A CORTICOSTEROIDS, PLAIN > D07AB Corticosteroids, moderately potent (group II) > D07AB05 Fluperolone
Drug groups > Anti-inflammatory > DG01955  Corticosteroid > DG02068  Glucocorticoid

## Comment
ATC code: D07AB05

## Cross-references
CAS: 2119-75-7
PubChem: 47206171
LigandBox: D04225
NIKKAJI: J7.327J
